MIBiG BGC0002221: ent-kauren-16alpha-ol

Organism: Serpula lacrymans var. lacrymans S7.9 (NCBI taxon 578457)
Biosynthetic class: terpene
Locus: GL945430.1, positions 2900919-2941677. Evidence linking the locus to the compound: Heterologous expression
Annotation: completeness unknown, quality questionable.

Compounds
- ent-kauren-16alpha-ol: C20H34O, 290.2610 Da; class Diterpenoid; SMILES C[C@]12C(CC[C@]3(C[C@]4(O)C)C2CC[C@@H]4C3)C(C)(C)CCC1; structure evidence: NMR [doi:10.1016/j.fgb.2019.03.007]; database ids lotus:Q105005155, lotus:Q82121663

Genes, in cluster order
- SERLADRAFT_459654 (EGO28827.1; 514 aa, + strand): hypothetical protein. predicted role: biosynthetic, additional; domains p450
- SERLADRAFT_413563 (EGO28828.1; 512 aa, - strand): hypothetical protein. predicted role: biosynthetic, additional; domains p450
- SERLADRAFT_380984 (EGO28829.1; 358 aa, + strand): hypothetical protein. predicted role: biosynthetic, additional
- SERLADRAFT_446223 (EGO28830.1; 585 aa, - strand): hypothetical protein. predicted role: biosynthetic, additional; domains p450
- SERLADRAFT_413566 (EGO28831.1; 545 aa, - strand): hypothetical protein. predicted role: biosynthetic, additional; domains p450
- SERLADRAFT_413567 (EGO28832.1; 963 aa, + strand): hypothetical protein
- SERLADRAFT_434716 (EGO28833.1; 120 aa, + strand): hypothetical protein
- SERLADRAFT_406227 (EGO28834.1; 569 aa, - strand): hypothetical protein
- SERLADRAFT_346660 (EGO28835.1; 113 aa, - strand): hypothetical protein
- SERLADRAFT_380998 (EGO28836.1; 83 aa, + strand): hypothetical protein

References: PMID 30905831, doi:10.1016/j.fgb.2019.03.007